Signaling network model for heart valve development and remodeling
Heart Valve Development. Ehrin J. Armstrong, et al. Circ Res. ;95(5):459-470. PMC2810618, Figure 8

Signaling network model for heart valve development and remodeling. In the signaling network model for cardiac cushion development, numerous signaling pathways and transcriptional regulators act to coordinately regulate the process of heart valve formation. Each signaling pathway is a simplified schema of the signaling events that occur; see Figures through for the details of these signaling pathways. Red arrows denote positive/synergistic interactions between pathways. Blunt red arrows denote inhibitory effects between pathways.

Text mining of the figure suggests these Homo sapiens genes: HBEGF, NFATC1, ERBB2, ERBB3, EGFR, HAS2
